Enzyme: (R)-citramalate synthase
EC 2.3.3.21
Class: Transferases > Acyltransferases > Acyl groups converted into alkyl groups on transfer
Also called: CimA

Reaction
* acetyl-CoA + pyruvate + H2O = CoA + (2R)-2-hydroxy-2-methylbutanedioate

Reactions in KEGG
* Acetyl-CoA + Pyruvate + H2O <=> (R)-2-Methylmalate + CoA (R07399)

Substrates
* acetyl-CoA; pyruvate; H2O

Products
* CoA; (2R)-2-hydroxy-2-methylbutanedioate

Pathways
* Valine, leucine and isoleucine biosynthesis (map00290)
* C5-Branched dibasic acid metabolism (map00660)
* Metabolic pathways (map01100)

Comment
* One of the enzymes involved in a pyruvate-derived pathway for isoleucine biosynthesis that is found in some bacterial and archaeal species [1,2]. The enzyme can be inhibited by isoleucine, the end-product of the pathway, but not by leucine [2]. The enzyme is highly specific for pyruvate as substrate, as the 2-oxo acids 3-methyl-2-oxobutanoate, 2-oxobutanoate, 4-methyl-2-oxopentanoate, 2-oxohexanoate and 2-oxoglutarate cannot act as substrate [1,2].

Orthologs
* (R)-citramalate synthase (cimA, K09011)

History
* EC 2.3.3.21 created 2007 as EC 2.3.1.182, transferred 2021 to EC 2.3.3.21

References
* Howell DM et al. (R)-citramalate synthase in methanogenic archaea. J Bacteriol 181:331-3 (1999) PMID:9864346
* Xu H et al. Isoleucine biosynthesis in Leptospira interrogans serotype lai strain 56601 proceeds via a threonine-independent pathway. J Bacteriol 186:5400-9 (2004) PMID:15292141
